Reaction: H2O + alpha-Naphthyl caprylate <-> Octanoate + alpha-Naphthol (SABIO-RK)

Aspergillus awamori: feruloyl esterase (EC 3.1.1.73).
  - H2O + alpha-Naphthyl caprylate => alpha-Naphthol + Octanoate; rate law Michaelis-Menten; recombinant; pH 5, 37 °C; Km(alpha-Naphthyl caprylate) 7.9e-05 ± 1e-06 M, kcat/Km(alpha-Naphthyl caprylate) 1.08e+04 M^-1 s^-1, kcat 0.85 ± 0.014 s^-1